MNXR118183: reaction in the MetaNetX namespace

Reaction: nitrite + 4 e(-) = hydroxylamine + H2O
Not balanced or not checked.
Compounds:
- nitrite (MNXM107; chebi:16301), NO2, charge -1, SMILES O=N[O-]
- e(-) (MNXM861; chebi:10545)
- hydroxylamine (MNXM730229; chebi:15429), H3NO, charge 0, SMILES [H]ON([H])[H]
- H2O (WATER; mnx:WATER), H2O, charge 0, SMILES [H]O[H]

The same reaction in each source database:
- MetaCyc RXN-13583: nitrite + 5 H+ + 4 E- => hydroxylamine + H2O
- ModelSEED rxn44664: 4 H+ + Nitrite + 4 e- = H2O + Hydroxylamine
